Target: KMT2E
Organism: Homo sapiens
Identifier: Q8IZD2
Protein name: Histone reader KMT2E

Regulation collected from pathway and interaction resources:
CDK1 (Cyclin-dependent kinase 1) acts on KMT2E [PhosphoSite, REACH, Sparser, iPTMnet; PMID 20439461, 27002166]
PLK1 (Serine/threonine-protein kinase PLK1) acts on KMT2E [PhosphoSite, REACH, RLIMS-P, Sparser; PMID 27002166]
GATA3 (Trans-acting T-cell-specific transcription factor GATA-3) induces transcription of KMT2E [IntAct, PAZAR, DoRothEA confidence A; PMID 26028330]
MTA3 (Metastasis-associated protein MTA3) induces transcription of KMT2E [IntAct; PMID 26028330]
Phosphorylation at Ser861 by PLK1 [PhosphoSite, REACH, RLIMS-P, Sparser; PMID 27002166]
Phosphorylation at Thr912 by CDK1 [PhosphoSite, REACH, Sparser; PMID 27002166]

Intercellular roles and location: extracellular, intracellular, ligand, receptor, secreted